UDP-D-galactose + IV2Fuc-nLc4Cer <=> UDP + Type II B antigen
KEGG reaction R06029

[Equation]
UDP-D-galactose + IV2Fuc-nLc4Cer <=> UDP + Type II B antigen

[Pathways]
* Glycosphingolipid biosynthesis - lacto and neolacto series (map00601)
* Metabolic pathways (map01100)

[Enzymes]
* fucosylgalactoside 3-alpha-galactosyltransferase (EC 2.4.1.37)

[Orthologs]
* histo-blood group ABO system transferase (ABO, K00709): human ABO
